# The Disulfide Bond Oxidoreductase D (DsbD) Family (TC 5.A.1)

Transporter Classification Database family. Class 5: Transmembrane Electron Carriers; subclass 5.A: Transmembrane 2-electron transfer carriers. Superfamily: LysE Superfamily. 25 transport systems.

5.A.1.1.1  Disulfide bond oxidoreductase-D, DsbD. of 565 aas and 9 TMSs. DsbD provides reducing equivalents to a large array of periplasmic redox proteins. These proteins use the reducing power received from DsbD to correct non-native disulfides, mature c-type cytochromes, protect cysteines on secreted proteins from irreversible oxidation, reduce methionine sulfoxides, and scavenge reactive oxygen species such as hydrogen peroxide (Cho and Collet 2013). DsbD x-ray structures are known, revealing its unusual redox properties and extreme rigidity (Stirnimann et al. 2006). DsbD contains two periplasmically oriented domains at the N- and C-termini (nDsbD and cDsbD) that are connected by a central transmembrane (TM) domain. Each domain contains a pair of cysteines that are essential for catalysis. Cys109 and Cys461 form a transient interdomain disulfide bond between nDsbD and cDsbD in the reaction cycle. The crystal structure of this catalytic intermediate at 2.85 Å resolution revealed large relative domain movements in DsbD as a consequence of a strong overlap between the surface areas of nDsbD that interact with DsbC and cDsbD (Rozhkova et al. 2004).
Example: DsbD of E.coli [Bacteria and Archaea]
Substrates: electron
Protein: dsbD (P36655) - Thiol:disulfide interchange protein DsbD - Escherichia coli (strain K12) - 9 TMS - Cell inner membrane / Multi-pass membrane protein
Structures: 1JPE, 1JZD, 1L6P, 1VRS, 1Z5Y, 2FWE, 2FWF, 2FWG, 2FWH, 3PFU, 4IP1, 4IP6, 5NHI
PMIDs: 7628442, 7623666, 7623667, 7610040, 9278503, 16738553, 10760137, 10712691, 7957865, 10545108, 11114333, 11085993, 15919996
Pfam: PF02683, PF00085

5.A.1.1.2  DsbD of 601 aas and 9 TMSsBacteriaDsbD of Neisseria meningitidis (Q9JTL9)
Substrates: electron
Protein: dsbD (Q9JTL9) - Thiol:disulfide interchange protein DsbD - Neisseria meningitidis serogroup A / serotype 4A (strain DSM 15465 / Z2491) - 8 TMS - Cell inner membrane / Multi-pass membrane protein
PMIDs: 10761919
Pfam: PF02683, PF00085

5.A.1.1.3  Uncharacterized protein of 530 aas and 8 TMSs.
Example: UP of Candidatus Lambdaproteobacteria
Protein: OGG98050.1 - hypothetical protein A2508_02310 - Candidatus Lambdaproteobacteria bacterium RIFOXYD12_FULL_49_8 - 8 TMS

5.A.1.2.1  Cytochrome c-type biogenesis protein, CcdA Bacteria and Archaea CcdA of Bacillus subtilis
Substrates: electron
Protein: ccdA (P45706) - Cytochrome c-type biogenesis protein CcdA - Bacillus subtilis (strain 168) - 6 TMS - Cell membrane / Multi-pass membrane protein
PMIDs: 8969507, 9068642, 9384377, 10781554, 11844773
Pfam: PF02683

5.A.1.2.2  Cytochrome c biogenesis protein, CcdA
Example: Cyt c biogenesis protein of Verrucosispora maris (F4FC13) [Bacteria]
Substrates: electron
Protein: F4FC13 - Cytochrome C biogenesis protein transmembrane region - Verrucosispora maris (strain AB-18-032) - 11 TMS
Pfam: PF02683

5.A.1.2.3  Cytochrome c biogenesis protein, CcdA
Example: CcdA of Methanosarcina mazei (Q8PY72) [Archaea]
Substrates: electron
Protein: Q8PY72 - Cytochrome c-type biogenesis protein - Methanosarcina mazei (strain ATCC BAA-159 / DSM 3647 / Goe1 / Go1 / JCM 11833 / OCM 88) - 6 TMS
PMIDs: 12125824
Pfam: PF02683

5.A.1.2.4  Cytochrome c biogenesis protein, CcdA
Example: CcdA of Chlamydomonas reinhardtii (Q8S3X4) [Algae]
Substrates: electron
Protein: Q8S3X4 - Putative c-type cytochrome biogenesis protein - Chlamydomonas reinhardtii - 6 TMS
PMIDs: 15159384
Pfam: PF02683

5.A.1.2.5  Cytochrome c-type biogenesis CcdA-like chloroplastic protein (Cytochrome b6f biogenesis protein CCDA)
Example: PlantsCCDA of Arabidopsis thaliana
Substrates: electron
Protein: CCDA (Q9M5P3) - Cytochrome c-type biogenesis ccda-like chloroplastic protein - Arabidopsis thaliana (Mouse-ear cress) - 9 TMS - Plastid / Multi-pass membrane protein
PMIDs: 10946110, 9679202, 14593172, 15159384, 20214498
Pfam: PF02683

5.A.1.2.6  Cytochrome c biogenesis protein of 242 aas and 7 putative TMSs.
Example: Cytochrome c biogenesis protein of Burkholderia sp. BT03 [Proteobacteria]
Substrates: electron
Protein: J2IMD3 - Cytochrome c biogenesis protein - Burkholderia sp. BT03 - 7 TMS

5.A.1.2.7  Transmembrane electron carrier, SoxV (CcdA-like protein), transferring electrons from the cytoplasm to SoxW, a perimplsmic thioredoxin; involved in thoisulfate oxidation (Appia-Ayme and Berks 2002).
Example: SoxV of Rhodovulum sulfidophilum [Proteobacteria]
Substrates: electron
Protein: Q939U6 - CcdA-like protein - Rhodovulum sulfidophilum - 6 TMS

5.A.1.2.8  Cytochrome c-type biogenesis protein (CcdA) of 190 aas and 6 TMSs. The NMR structure of a reduced-state mimic of CcdA that transfers electrons across the inner membrane has been determined (Williamson et al. 2015). The two cysteine positions in CcdA are separated by 20 Å. Whereas one is accessible to the cytoplasm, the other resides in the protein core, thus implying that conformational exchange is required for periplasmic accessibility, confirmed in vitro. The existence of multiple conformational states was demonstrated, suggesting a four-state model for relaying electrons from cytosolic to periplasmic redox substrates (Williamson et al. 2015).
Example: CcdA of Archaeoglobus fulgidus
Substrates: electron
Protein: O29205 - Cytochrome C-type biogenesis protein (CcdA) - Archaeoglobus fulgidus (strain ATCC 49558 / VC-16 / DSM 4304 / JCM 9628 / NBRC 100126) - 6 TMS
Structures: 2N4X

5.A.1.2.9  CcdA family member, the thiol:disulfide excange protein, DipZ of 695 aas and 7 TMSs. The 1.9Å resolution x-ray structure of the C-terminal ectodomain of Rv2874 revealed the predicted thioredoxin-like domain with its conserved Cys-X-X-Cys active-site motif, but this domain is combined with a second domain with a carbohydrate-binding module (CBM) fold (Goldstone et al. 2016). A cavity in the CBM adjacent to the thioredoxin active site suggested the presence of a carbohydrate-binding site. Possibly, this allows an expansion of the thioredoxin-domain functionality to carbohydrate modification.
Example: DipZ of Mycobacterium tuberculosis
Substrates: carbohydrate, electron
Protein: dipZ (P9WG63) - Protein DipZ - Mycobacterium tuberculosis (strain ATCC 25618 / H37Rv) - 7 TMS - Cell membrane / Multi-pass membrane protein
Structures: 2HYX, 5CYY

5.A.1.2.10  CcdA of 222 aas and 6 TMSs. The NMR structure in an oxidized and outward-facing state has been determined. CcdA consists of two inverted structural repeats of three transmembrane helices (2 x 3-TMSs). Zhou and Bushweller 2018 computationally modeled and experimentally validated an inward-facing state, which suggests that CcdA uses an elevator-type movement to shuttle the reactive cysteines across the membrane. Its structure may be relevant to other LysE superfamily transporters. Structure comparisons of CcdA, semiSWEET, Pnu, and major facilitator superfamily (MFS) transporters provide insights into membrane transporter architecture and mechanism (Zhou and Bushweller 2018).
Example: CcdA of Thermus thermophilus
Protein: Q72IT8 - Cytochrome C-type biogenesis protein ccdA - Thermus thermophilus (strain HB27 / ATCC BAA-163 / DSM 7039) - 6 TMS

5.A.1.2.11  Uncharacterized putative Cytochrome c biogenesis (redoxin domain-containing protein of 519 aas and 7 TMSs.
Example: UP of Methanothrix soehngenii (Methanosaeta concilii)
Protein: F4BT81 - Cytochrome c biogenesis protein, transmembrane region - Methanothrix soehngenii (strain ATCC 5969 / DSM 3671 / JCM 10134 / NBRC 103675 / OCM 69 / GP-6) - 7 TMS

5.A.1.2.12  Uncharacterized protein of 230 aas and 6 TMSs.
Example: UP of Candidatus Nomurabacteria bacterium
Protein: OGI95701.1 - hypothetical protein A2917_00040 - Candidatus Nomurabacteria bacterium RIFCSPLOWO2_01_FULL_42_17 - 6 TMS

5.A.1.3.1  Methylamine utilization protein, MauF, of 277 aas and 7 putative TMSs.
Example: MauF of Paracoccus denitrificans [Bacteria and Archaea]
Substrates: electron
Protein: mauF (P29897) - Methylamine utilization protein MauF - Paracoccus denitrificans - 7 TMS - Cell membrane / Multi-pass membrane protein
PMIDs: 7957249, 1590782

5.A.1.4.1  Mercury resistance protein; mercuric ion reductase, MerA Bacteria and Archaea MerA of Streptomyces lividans
Substrates: mercury(0), electron
Protein: P30344 - Mercury resistance probable Hg transport protein - Streptomyces lividans - 7 TMS - Cell membrane / Multi-pass membrane protein
PMIDs: 1494353
Pfam: PF02683

5.A.1.5.1  Suppressor of copper-sensitivity B, ScsB (Gupta et al. 1997). Part of a transmembrane peroxide reductase complex (Cho et al. 2012).
Example: ScsB of Salmonella typhimurium [Bacteria and Archaea]
Substrates: electron
Protein: O33918 - ScsB - Salmonella typhimurium - 7 TMS - Cell membrane / Multi-pass membrane protein
PMIDs: 9260936
Pfam: PF02683

5.A.1.5.2  Peroxide reductase complex component, ScsB (Cho et al. 2012).
Example: ScsB opf Caulobacter crescentus [Bacteria]
Substrates: electron
Protein: B0T2Y9 - Cytochrome c biogenesis protein transmembrane region - Caulobacter sp. (strain K31) - 9 TMS

5.A.1.5.3  ScsB homologue
Example: ScsB homologue of Parachlamydia acanthamoebae [Bacteria]
Substrates: electron
Protein: F8KY45 - Putative uncharacterized protein - Parachlamydia acanthamoebae (strain UV7) - 8 TMS

5.A.1.6.1  Heavy metal transport detoxicification protein (499aas; 7TMSs). Has an N-terminal heavy metal binding domain ( 70 aas) resembling MerP (1.A.72.3) and the metal binding N-terminal domains of family 5 & 6-type P-ATPases (3.A.3.5 and 3.A.3.6), a central DsbD domain and a C-terminal COG4633 domain (Gupta et al., 1997). COG4633 may also contain a metal ion binding domain homologous to but more distant in sequence from those in copper-ATPases.
Example: CycZ of Clostridium thermocellum (A3DGJ1) [Bacteria]
Substrates: electron
Protein: A3DGJ1 - Heavy metal transport/detoxification protein - Clostridium thermocellum (strain ATCC 27405 / DSM 1237) - 6 TMS
Pfam: PF02683, PF00403

5.A.1.6.2  Dsb2 of 228 aas
Example: Dsb2 of Leptospira meyeri [Spirochaetes]
Substrates: electron
Protein: M6C6L6 - DsbD family 2 - Leptospira meyeri serovar Semaranga str. Veldrot Semarang 173 - 6 TMS

5.A.1.6.3  Uncharacterized protein of 264 aas and 6 TMSs.
Example: UP of Haloferax gibbonsii [Euryarchaea]
Substrates: electron
Protein: M0HK80 - Uncharacterized protein - Haloferax gibbonsii ATCC 33959 - 6 TMS

5.A.1.6.4  Ferric reductase of 410 aas and 11 putative TMSs with a C-terminal YedZ domain (TC#9.B.43).
Example: Ferric reductase of Anabaena cylindrica [Cyanobacteria]
Substrates: electron
Protein: K9ZHC0 - Ferric reductase domain protein transmembrane component domain protein - Anabaena cylindrica (strain ATCC 27899 / PCC 7122) - 11 TMS

5.A.1.6.5  Uncharacterized protein of 221 aas and 6 TMSs
Example: UP of Bdellovibrio exovorus
Substrates: electron
Protein: M4V9D4 - Uncharacterized protein - Bdellovibrio exovorus JSS - 6 TMS